L-aspartate biosynthesis

Organisms with evidence: Arabidopsis thaliana
Source: PlantCyc 17.0

Identifier: ASPARTATESYN-PWY
Pathway class: L-aspartate Biosynthesis
Part of: superpathway of L-threonine biosynthesis; superpathway of L-isoleucine biosynthesis I
References: PMID 12068109, 16623902, 9611168

Summary:
In addition to be a building block for protein synthesis, aspartate, along with glutamate, glutamine, and asparagine are used to transport nitrogen through out the plant, and they represent 70% total free amino acids in Arabidopsis. Nitrogen is first assimilated from the soil into glutamine and glutamate via glutamine synthetase and glutamate synthase, and later into aspartate and asparagine via aspartate aminotransferase and asparagine synthetase. There are six genes in Arabidopsis that encode aspartate aminotransferase, two for the cytosolic isoform (ASP2 and ASP4), two (ASP5 and AtAAT) for the chloroplast, one (ASP1) for mitochondrial, and one (ASP3) for peroxisomal. ASP2 encodes the major cytosolic isoform. It is responsible for synthesizing the bulk of aspartate in the light, which supplies the precursor for asparagine synthesis in the dark[PMID 12068109]. The chloroplast, mitochondrial and peroxisomal isoforms, along with malate dehydrogenase, are predicted to be involved in shuttling reducing powers (NADH) between subcellular compartments via the malate-aspartate shuttle[PMID 16623902].

Steps:
1. oxaloacetate + L-glutamate <=> L-aspartate + 2-oxoglutarate (EC 2.6.1.1; ASPAMINOTRANS-RXN)
   enzyme: aspartate transaminase [Arabidopsis thaliana], encoded by ACS12 (AT5G51690); evidence: PMID 12968022. Note: When recombinantly expressed in E. coli, this enzyme was shown not to have ACS activity.
   enzyme: aspartate transaminase [Arabidopsis thaliana], encoded by ASP2 (AT5G19550); located in cytosol; evidence: PMID 12068109. Note: Two genes, ASP2 and ASP4, encode cytosolic aspartate aminotransferase (AAT). ASP2 encodes the major cytosolic isoform. ASP2 mutants have less than 6% cytosolic AAT activity. One of the ASP2 mutants, aat2-2, shows a reduction of aspartate level in light-grown plants, and a reduction of aspartate-derived asparagine level in dark-grown plants. It supports the model that ASP2 is responsible for synthesizing the bulk of aspartate in the light, which supplies the precursor for asparagine synthesis in the dark. In addition, the aat2-2 mutant has a dramatic decrease in aspartate and asparagine levels in siliques, indicating it is also responsible for aspartate and asparagine synthesis for seed storage.
   enzyme: Aspartate aminotransferase 3, chloroplastic, encoded by AT5G11520
   enzyme: aspartate transaminase [Arabidopsis thaliana], encoded by ASP1 (AT2G30970); located in mitochondrion
   enzyme: aspartate transaminase [Arabidopsis thaliana], encoded by ACS10 (AT1G62960); evidence: PMID 12968022
   enzyme: Aspartate aminotransferase, cytoplasmic isozyme 2, encoded by AT1G62800
   enzyme: aspartate aminotransferase [Megathyrsus maximus], gene not recorded
   enzyme: Bifunctional aspartate aminotransferase and glutamate/aspartate-prephenate aminotransferase [Arabidopsis thaliana], encoded by AT2G22250; located in plastid
   enzyme: aspartate transaminase [Arabidopsis thaliana], encoded by ASP5 (AT4G31990); located in plastid
   enzyme: aspartate transaminase [Panicum miliaceum], encoded by AAT3; located in mitochondrion. Note: Three isoforms of aspartate transaminase were found in Panicum miliaceum. This is the mitochondrial isoform.
   enzyme: aspartate transaminase [Zea mays], encoded by Zm00001d018386; located in plastid stroma; evidence: PMID 23933881, 22186372, 1200976. Note: Likely plastidic, based on sequence. Of 5 members of the maize GOT family, the only isoform found at high levels of protein in mature green leaf lamina at V8 growth stage. It plays a major role in maize photosynthesis, with aspartate accounting for 1/4 of fixed C02 sent to bundle sheath cells for subsequent decarboxylation. The other GOT members include GDQC-108917,GDQC-107064,GDQC-106766, and GDQC-113402, first described by.

Genes (10): ACS12, ASP2, AT5G11520, ASP1, ACS10, AT1G62800, AT2G22250, ASP5, AAT3, Zm00001d018386
